GRK1 (G protein-coupled receptor kinase 1)
Signalling relations curated in SPIKE. Organism: Homo sapiens.

Interacts with: DPYSL2 [PMID 16260611]; RCVRN (IP) [PMID 16713569]